Organism: Mycobacterium bovis (strain ATCC BAA-935 / AF2122/97)

Sub-pathway: GMP from guanine
Step 1 of 1: Hypoxanthine-guanine phosphoribosyltransferase, gene hpt (BQ2027_MB3648C), UniProt P0A5T1, EC 2.4.2.8
  hypoxanthine + 5-phospho-alpha-D-ribose 1-diphosphate => IMP + diphosphate [RHEA:17973]
  guanine + 5-phospho-alpha-D-ribose 1-diphosphate => GMP + diphosphate [RHEA:25424]
  Cofactors: Mg(2+)
  Location: Cytoplasm
  Function: Purine salvage pathway enzyme that catalyzes the transfer of the ribosyl-5-phosphate group from 5-phospho-alpha-D-ribose 1-diphosphate (PRPP) to the N9 position of the 6-oxopurines hypoxanthine and guanine to form the corresponding ribonucleotides IMP (inosine 5'-monophosphate) and GMP (guanosine 5'-monophosphate), with the release of PPi.
  Evidence for the pathway: by similarity

Pathway: GMP biosynthesis via salvage pathway (purine metabolism) in Mycobacterium bovis (strain ATCC BAA-935 / AF2122/97).
